6-methoxy-3-(4-methylphenyl)coumarin
Homo sapiens, Comparative Toxicogenomics Database, MeSH C568951

6-methoxy-3-(4-methylphenyl)coumarin results in decreased activity of protein:
- MAOB (PMID 21923181)
